SynGO synapse annotation of Dlg2
GO-CAM causal activity model. Organism: Rattus norvegicus.
Rationale: Immunogold labeling demonstrates PSD-93 is concentrated within the postsynaptic density of dendritic spines in CA1 neurons of the adult rat hippocampus (Figure 6). Similar to PSD-95, PSD-93 is anchored to the postsynaptic plasma membrane via palmitoylation and increases in abundance at excitatory synapses with age (Figure 6, P2, P10, P35). Antibodies used in electron microscopy experiments were validated by western blot analysis of rat hippocampus and ectopic expressing in HEK cells (Figure 1, Table 1 - information for all antibodies used).. Experimental description: Electron microscopy: rat hippocampus, P37, CA1 stratum radiatum; Sprague Dawley rats, postnatal day 2 (P2), P10, P35
Gene products: Dlg2

Annotated activities:
1. activity of Dlg2 [PMID 10648730]
   occurs in: postsynaptic density membrane (part of glutamatergic synapse (part of hippocampal formation)) [PMID 10648730]